Data on one enzyme class from the literature (BRENDA) (part 6 of 6)
Reaction: ATP + L-aspartate + tRNAAsp = AMP + diphosphate + L-aspartyl-tRNAAsp

Purification:
- 2 distinct enzyme forms: AspRS1 and AspRS2; Thermus thermophilus [Becker 1997]
- 2 enzyme forms: PC-1, PC-2 and PC-3; Sus scrofa [Vellekamp 1981]
- affinity chromatography; Saccharomyces cerevisiae [Drocourt 1980]
- by Ni2+-nitrilotriacetic acid chromatography, cytosolic and mitochondrial fractions of Trypanosoma brucei are prepared; Trypanosoma brucei [Charriere 2009]
- enzyme form PC-1 (in addition 3 low MW enzyme forms exist: PC-2a, PC-2b and PC-2c); Sus scrofa [Vellekamp 1983]
- HiTrap chelating HP column chromatography, HiTrap Q column chromatography, and Superdex 200 gel filtration; Homo sapiens [Kim 2013]
- large scale; Saccharomyces cerevisiae [Lorber 1983]
- magnesium sulfate precipitation, column chromatography, nickel affinity chromatography, and anion-exchange chromatography; Brugia malayi [Kron 2013]
- Ni-NTA column chromatography and gel filtration; Homo sapiens [Neuenfeldt 2013]
- Ni-NTA column chromatography and Hiprep 16/60 Sephacryl S-200 gel filtration; Helicobacter pylori [Fuengfuloy 2013]
- Ni-NTA column chromatography, and Sephacryl S200 gel filtration; Helicobacter pylori [Songsiriritthigul 2017]
- Ni2+-Sepharose column chromatography; Mycobacterium tuberculosis [Gurcha 2014]
- on a glutathione-Sepharose resin; Homo sapiens, Plasmodium falciparum [Bour 2009]
- on a Ni-NTA affinity column followed by cleavage of the N-terminal affinity tag; Entamoeba histolytica [Merritt 2010]
- recombinant AspRS2 from Escherichia coli by two different steps of anion exchange chromatography and hydroxy apatite chromatography; Thermus thermophilus [Bailly 2008]
- recombinant from overexpressing Escherichia coli; Thermus thermophilus [Zhu 2001]
- recombinant from overexpressing Escherichia coli strain JM103, to homogeneity; Thermococcus kodakarensis [Charron 2003]
- recombinant from overexpressing Escherichia coli, 34.3fold; Thermus thermophilus [Becker 2000]
- recombinant from overexpressing Escherichia coli, 7.4fold; Thermus thermophilus [Becker 2000]
- recombinant GST-tagged enzyme from Escherichia coli strain Top10 by glutathione affinity chromatography, the tag is then cleaved of by thrombin, and the enzyme is further purified by adsorption chromatography yielding an AspRS with a short additional amino acid stretch at its N-terminus; Saccharomyces cerevisiae [Ryckelynck 2008]
- recombinant His-tagged enzyme from Escherichia coli; Methanothermobacter thermautotrophicus, Thermococcus kodakarensis, Ferroplasma acidarmanus [Tumbula-Hansen 2002]
- recombinant His-tagged enzyme from Escherichia coli strain BL21(DE3) by nickel affinity chromatography; Francisella tularensis [Metlitskaya 2006]
- recombinant His-tagged enzyme from strain BL21 by nickel affinity chromatography; Escherichia coli [Thompson 2008]
- recombinant His6-tagged DRS-SUMO and DRS-ubiquitin fusion proteins by nickel affinity chromatography from Escherichia coli strain BL21(DE3), recombinant biotin-tagged DRS-ubiquitin fusion protein by avidin affinity chromatography from Escherichia coli strain Bl21(DE3); Homo sapiens [Guzzo 2007]
- recombinant truncated enzyme from Escherichia coli; Saccharomyces cerevisiae [Sauter 2000]
- recombinant wild-type and mutants; Saccharomyces cerevisiae [Eriani 1999]
- recombinant wild-type and seleno-Met isozyme 2 from overexpressing Escherichia coli; Thermus thermophilus [Charron 2003]
- wild-type and mutant enzymes; Saccharomyces cerevisiae [Eriani 1991]
- wild-type and two truncated forms; Rattus norvegicus [Agou 1996]
- wild-type enzyme and N-terminal 32-residue truncated form (hDRS delta 32), expressed in Escherichia coli as fusion proteins linked through a thrombin cleavage site with glutathione-S-transferase; Homo sapiens [Escalante 1993]

Renaturation:
- denaturation by 4 M urea, 30% recovery after dialysis; Vigna radiata var. radiata [Lea 1973]

Application:
- medicine (for designing selective inhibitors of yeast AspAS, well distinguished from mammalian AspRS, the understanding of the structural features is necessary); Homo sapiens, Mus musculus [Ul-Haq 2010]
- medicine (the adaption of pathogens to antibiotics calls for new target macromolecules and new types of inhibitors); Escherichia coli, Homo sapiens, Bos taurus, Pseudomonas aeruginosa [Messmer 2009]
- pharmacology (the enzyme is the target of peptide nucleotide antibiotic Microcin C); Francisella tularensis [Metlitskaya 2006]

KM (mM):
- kinetics of several tRNAAsp variants; Saccharomyces cerevisiae [Ryckelynck 2003]

Specific activity (µmol/min/mg):
- activity with several tRNAAsp variants; Saccharomyces cerevisiae [Ryckelynck 2003]

kcat (1/s):
- catalytic efficiency of several tRNAAsp variants; Saccharomyces cerevisiae [Ryckelynck 2003]

pH Optimum:
- 7.4 assay at; Saccharomyces cerevisiae [Ryckelynck 2003]

Enzyme: EC 6.1.1.12: aspartate-tRNA ligase.
Names used:
- AsnRS; Brugia malayi, Helicobacter pylori [Kron 2013, Fuengfuloy 2013]
- Asp-RS; Escherichia coli [Kazakov 2008]
- ASPA; Thermococcus kodakarensis [Fujiwara 1996]
- Aspartic acid translase; Thermus thermophilus, Methanothermobacter thermautotrophicus, Thermococcus kodakarensis, Ferroplasma acidarmanus, Saccharomyces cerevisiae, Homo sapiens, Escherichia coli [Becker 2000, Tumbula-Hansen 2002, Charron 2001, Zhu 2001, Charron 2002, Wolfson 1999, Berthet-Colominas 1998, Charron 2003, Cheong 2003, Ryckelynck 2003, Archontis 1998, Eriani 1999, Briand 2000, Rees 2000, Sauter 2000, Archontis 2001, Frugier 2003, Choi 2003]
- Aspartyl ribonucleate synthetase; Thermus thermophilus, Methanothermobacter thermautotrophicus, Thermococcus kodakarensis, Ferroplasma acidarmanus, Saccharomyces cerevisiae, Homo sapiens, Escherichia coli [Becker 2000, Tumbula-Hansen 2002, Charron 2001, Zhu 2001, Charron 2002, Wolfson 1999, Berthet-Colominas 1998, Charron 2003, Cheong 2003, Ryckelynck 2003, Archontis 1998, Eriani 1999, Briand 2000, Rees 2000, Sauter 2000, Archontis 2001, Frugier 2003, Choi 2003]
- aspartyl ribonuleic synthetase; Thermus thermophilus, Methanothermobacter thermautotrophicus, Thermococcus kodakarensis, Ferroplasma acidarmanus, Saccharomyces cerevisiae, Homo sapiens, Escherichia coli [Becker 2000, Tumbula-Hansen 2002, Charron 2001, Zhu 2001, Charron 2002, Wolfson 1999, Berthet-Colominas 1998, Charron 2003, Cheong 2003, Ryckelynck 2003, Archontis 1998, Eriani 1999, Briand 2000, Rees 2000, Sauter 2000, Archontis 2001, Frugier 2003, Choi 2003]
- Aspartyl-transfer ribonucleic acid synthetase; Thermus thermophilus, Methanothermobacter thermautotrophicus, Thermococcus kodakarensis, Ferroplasma acidarmanus, Saccharomyces cerevisiae, Homo sapiens, Escherichia coli [Becker 2000, Tumbula-Hansen 2002, Charron 2001, Zhu 2001, Charron 2002, Wolfson 1999, Berthet-Colominas 1998, Charron 2003, Cheong 2003, Ryckelynck 2003, Archontis 1998, Eriani 1999, Briand 2000, Rees 2000, Sauter 2000, Archontis 2001, Frugier 2003, Choi 2003]
- Aspartyl-transfer RNA synthetase; Thermus thermophilus, Methanothermobacter thermautotrophicus, Thermococcus kodakarensis, Ferroplasma acidarmanus, Saccharomyces cerevisiae, Homo sapiens, Escherichia coli [Becker 2000, Tumbula-Hansen 2002, Charron 2001, Zhu 2001, Charron 2002, Wolfson 1999, Berthet-Colominas 1998, Charron 2003, Cheong 2003, Ryckelynck 2003, Archontis 1998, Eriani 1999, Briand 2000, Rees 2000, Sauter 2000, Archontis 2001, Frugier 2003, Choi 2003]
- Aspartyl-tRNA synthetase; Thermococcus kodakarensis, Thermus thermophilus, Methanothermobacter thermautotrophicus, Ferroplasma acidarmanus, Saccharomyces cerevisiae, Homo sapiens, Escherichia coli, Francisella tularensis, Bos taurus, Pseudomonas aeruginosa, Trypanosoma brucei, Plasmodium falciparum, Mus musculus, Entamoeba histolytica, Brugia malayi, Helicobacter pylori, Mycoplasma pneumoniae, Arabidopsis thaliana, Mycolicibacterium smegmatis, Mycobacterium tuberculosis, Oryza sativa Japonica Group [Fujiwara 1996, Becker 2000, Tumbula-Hansen 2002, Charron 2001, Zhu 2001, Charron 2002, Wolfson 1999, Berthet-Colominas 1998, Charron 2003, Cheong 2003, Ryckelynck 2003, Archontis 1998, Eriani 1999, Briand 2000, Rees 2000, Sauter 2000, Archontis 2001, Frugier 2003, Choi 2003, Metlitskaya 2006, Thompson 2006, Thompson 2007, Guzzo 2007, Guzzo 2008, Petit 2008]
- Aspartyl-tRNA synthetase; further papers [Kazakov 2008, Uluc 2008, Thompson 2008, Ryckelynck 2008, Messmer 2009, Charriere 2009, Bour 2009, Ul-Haq 2010, Merritt 2010, Messmer 2011, Imanaka 1995, van Berge 2013, Kron 2013, Neuenfeldt 2013, Fuengfuloy 2013, Kim 2013, Songsiriritthigul 2017, Schwenzer 2014, Nair 2016, Luna 2014, Gurcha 2014, Liu 2022]
- AspRS; Thermococcus kodakarensis, Methanothermobacter thermautotrophicus, Thermus thermophilus, Saccharomyces cerevisiae, Homo sapiens, Escherichia coli, Francisella tularensis, Trypanosoma brucei, Plasmodium falciparum, Mus musculus, Entamoeba histolytica, Helicobacter pylori, Mycoplasma pneumoniae, Arabidopsis thaliana [Fujiwara 1996, Tumbula-Hansen 2002, Charron 2003, Ryckelynck 2003, Sauter 2000, Frugier 2003, Bonnefond 2005, Brevet 2003, Ryckelynck 2005, Feng 2003, Metlitskaya 2006, Thompson 2006, Thompson 2007, Guzzo 2008, Thompson 2008, Ryckelynck 2008, Charriere 2009, Bour 2009, Ul-Haq 2010, Merritt 2010, Imanaka 1995, van Berge 2013, Songsiriritthigul 2017, Schwenzer 2014, Nair 2016]
- AspRS; further papers [Luna 2014]
- AspS; Mycolicibacterium smegmatis, Mycobacterium tuberculosis [Gurcha 2014]
- Bt cyt-AspRS; Bos taurus [Messmer 2009]
- cytoplasmic aspartyl-tRNA synthetase; Homo sapiens, Bos taurus [Messmer 2009]
- D-AspRS; Thermococcus kodakarensis [Feng 2003]
- DARS2; Homo sapiens [van Berge 2013]
- discriminating aspartyl-tRNA synthetase; Thermococcus kodakarensis, Ferroplasma acidarmanus [Tumbula-Hansen 2002, Feng 2003]
- discriminating AspRS; Thermococcus kodakarensis [Feng 2003]
- DRS; Homo sapiens, Escherichia coli [Cheong 2003, Guzzo 2007, Neuenfeldt 2013, Kim 2013]
- Drs2; Homo sapiens [Neuenfeldt 2013]
- Ec AspRS; Escherichia coli [Messmer 2009]
- HS cyt-AspRS; Homo sapiens [Messmer 2009]
- Hs mt-AspRS; Homo sapiens [Messmer 2009]
- hsAspRS; Homo sapiens [Ul-Haq 2010]
- IBI1; Arabidopsis thaliana [Luna 2014]
- mAspRS; Homo sapiens [Uluc 2008]
- mitochondrial aspartyl-tRNA synthetase; Homo sapiens [Uluc 2008, Messmer 2009, Messmer 2011]
- mmAspRS; Mus musculus [Ul-Haq 2010]
- mt-AspRS; Homo sapiens [Messmer 2011]
- non-discriminating aspartyl-tRNA synthetase; Thermus thermophilus [Bailly 2008]
- non-discriminating AspRS; Thermus thermophilus [Bailly 2008]
- Pa AspRS; Pseudomonas aeruginosa [Messmer 2009]
- Tb-AspRS1; Trypanosoma brucei [Charriere 2009]
- Tb-AspRS2; Trypanosoma brucei [Charriere 2009]
- TK0492 (locus name); Thermococcus kodakarensis [Imanaka 1995]
- YLC3; Oryza sativa Japonica Group [Liu 2022]

References:
[Escalante 1993] Escalante, C.; Yang, D.C. Expression of human aspartyl-tRNA synthetase in Escherichia coli. Functional analysis of the N-terminal putative amphiphilic helix (1993), J. Biol. Chem., 268, 6014-6023.
[Eriani 1991] Eriani, G.; Prevost, G.; Kern, D.; Vincendon, P.; Dirheimer, G.; Gangloff, J. Cytoplasmic aspartyl-tRNA synthetase from Saccharomyces cerevisiae. Study of its functional organisation by deletion analysis (1991), Eur. J. Biochem., 200, 337-343.
[Agou 1996] Agou, F.; Waller, J.P.; Mirande, M. Expression of rat aspartyl-tRNA synthetase in Saccharomyces cerevisiae. Role of the NH2-terminal polypeptide extension on enzyme activity and stability (1996), J. Biol. Chem., 271, 29295-29303.
[Fujiwara 1996] Fujiwara, S.; Lee, S.; Haruki, M.; Kanaya, S.; Takagi, M.; Imanaka, T. Unusual enzyme characteristics of aspartyl-tRNA synthetase from hyperthermophilic archaeon Pyrococcus sp. KOD1 (1996), FEBS Lett., 394, 66-70.
[Becker 1997] Becker, H.D.; Reinbolt, J.; Kreutzer, R.; Giege, R.; Kern, D. Existence of two distinct aspartyl-tRNA synthetases in Thermus thermophilus. Structural and biochemical properties of the two enzymes (1997), Biochemistry, 36, 8785-8797.
[Lea 1973] Lea, P.J.; Fowden, L. Amino acid substrate specificity of asparaginyl-, aspartyl- and glutaminyl-tRNA synthetase isolated from higher plants (1973), Phytochemistry, 12, 1903-1916.
[Drocourt 1980] Drocourt, J.L.; Gangloff, J.; Dirheimer, G.; Thang, M.N. Interaction of yeast arginyl-tRNA synthetase and aspartyl-tRNA synthetase with blue-dextran Sepharose: assignement of the blue-dextran binding site on the synthetase (1980), Biochem. Biophys. Res. Commun., 97, 787-793.
[Vellekamp 1981] Vellekamp, G.J.; Kull, F.J. Allotropism in aspartyl-tRNA synthetase from porcine thyroid (1981), Eur. J. Biochem., 118, 261-269.
[Vellekamp 1983] Vellekamp, G.J.; Coyle, C.L.; Kull, F.J. Low molecular weight aspartyl-tRNA synthetase from porcine thyroid. Purification, characterization, and heterogeneity (1983), J. Biol. Chem., 258, 8195-8200.
[Lorber 1983] Lorber, B.; Kern, D.; Dietrich, A.; Gangloff, J.; Ebel, J.P.; Giege, R. Large scale purification and structural properties of yeast aspartyl-tRNA synthetase (1983), Biochem. Biophys. Res. Commun., 117, 259-267.
[Becker 2000] Becker, H.D.; Roy, H.; Moulinier, L.; Mazauric, M.H.; Keith, G.; Kern, D. Thermus thermophilus contains an eubacterial and an archaebacterial aspartyl-tRNA synthetase (2000), Biochemistry, 39, 3216-3230.
[Tumbula-Hansen 2002] Tumbula-Hansen, D.; Feng, L.; Toogood, H.; Stetter, K.O.; Söll, D. Evolutionary divergence of the archaeal aspartyl-tRNA synthetases into discriminating and nondiscriminating forms (2002), J. Biol. Chem., 277, 37184-37190.
[Charron 2001] Charron, C.; Roy, H.; Lorber, B.; Kern, D.; Giege, R. Crystallization and preliminary X-ray diffraction data of the second and archaebacterial-type aspartyl-tRNA synthetase from Thermus thermophilus (2001), Acta Crystallogr. Sect. D, 57, 1177-1179.
[Zhu 2001] Zhu, D.W.; Lorber, B.; Sauter, C.; Ng, J.D.; Benas, P.; Le Grimellec, C.; Giege, R. Growth kinetics, diffraction properties and effect of agarose on the stability of a novel crystal form of Thermus thermophilus aspartyl-tRNA synthetase-1 (2001), Acta Crystallogr. Sect. D, 57, 552-558.
[Charron 2002] Charron, C.; Kern, D.; Giege, R. Crystal contacts engineering of aspartyl-tRNA synthetase from Thermus thermophilus: effects on crystallizability (2002), Acta Crystallogr. Sect. D, 58, 1729-1733.
[Wolfson 1999] Wolfson, A.D.; Khvorova, A.M.; Sauter, C.; Florentz, C.; Giege, R. Mimics of yeast tRNAAsp and their recognition by aspartyl-tRNA synthetase (1999), Biochemistry, 38, 11926-11932.
[Berthet-Colominas 1998] Berthet-Colominas, C.; Seignovert, L.; Hartlein, M.; Grotli, M.; Cusack, S.; Leberman, R. The crystal structure of asparaginyl-tRNA synthetase from Thermus thermophilus and its complexes with ATP and asparaginyl-adenylate: the mechanism of discrimination between asparagine and aspartic acid (1998), EMBO J., 17, 2947-2960.
[Charron 2003] Charron, C.; Roy, H.; Blaise, M.; Giege, R.; Kern, D. Non-discriminating and discriminating aspartyl-tRNA synthetases differ in the anticodon-binding domain (2003), EMBO J., 22, 1632-1643.
[Cheong 2003] Cheong, H.K.; Park, J.Y.; Kim, E.H.; Lee, C.; Kim, S.; Kim, Y.; Choi, B.S.; Cheong, C. Structure of the N-terminal extension of human aspartyl-tRNA synthetase: implications for its biological function (2003), Int. J. Biochem. Cell Biol., 35, 1548-1557.
[Ryckelynck 2003] Ryckelynck, M.; Giege, R.; Frugier, M. Yeast tRNA(Asp) charging accuracy is threatened by the N-terminal extension of aspartyl-tRNA synthetase (2003), J. Biol. Chem., 278, 9683-9690.
[Archontis 1998] Archontis, G.; Simonson, T.; Moras, D.; Karplus, M. Specific amino acid recognition by aspartyl-tRNA synthetase studied by free energy simulations (1998), J. Mol. Biol., 275, 823-846.
[Eriani 1999] Eriani, G.; Gangloff, J. Yeast aspartyl-tRNA synthetase residues interacting with tRNA(Asp) identity bases connectively contribute to tRNA(Asp) binding in the ground and transition-state complex and discriminate against non-cognate tRNAs (1999), J. Mol. Biol., 291, 761-773.
[Briand 2000] Briand, C.; Poterszman, A.; Eiler, S.; Webster, G.; Thierry, J.; Moras, D. An intermediate step in the recognition of tRNA(Asp) by aspartyl-tRNA synthetase (2000), J. Mol. Biol., 299, 1051-1060.
[Rees 2000] Rees, B.; Webster, G.; Delarue, M.; Boeglin, M.; Moras, D. Aspartyl tRNA-synthetase from Escherichia coli: flexibility and adaptability to the substrates (2000), J. Mol. Biol., 299, 1157-1164.
[Sauter 2000] Sauter, C.; Lorber, B.; Cavarelli, J.; Moras, D.; Giege, R. The free yeast aspartyl-tRNA synthetase differs from the tRNA(Asp)-complexed enzyme by structural changes in the catalytic site, hinge region, and anticodon-binding domain (2000), J. Mol. Biol., 299, 1313-1324.
[Archontis 2001] Archontis, G.; Simonson, T.; Karplus, M. Binding free energies and free energy components from molecular dynamics and Poisson-Boltzmann calculations. Application to amino acid recognition by aspartyl-tRNA synthetase (2001), J. Mol. Biol., 306, 307-327.
[Frugier 2003] Frugier, M.; Giege, R. Yeast aspartyl-tRNA synthetase binds specifically its own mRNA (2003), J. Mol. Biol., 331, 375-383.
[Choi 2003] Choi, H.; Gabriel, K.; Schneider, J.; Otten, S.; McClain, W.H. Recognition of acceptor-stem structure of tRNA(Asp) by Escherichia coli aspartyl-tRNA synthetase (2003), RNA, 9, 386-393.
[Bonnefond 2005] Bonnefond, L.; Fender, A.; Rudinger-Thirion, J.; Giege, R.; Florentz, C.; Sissler, M. Toward the full set of human mitochondrial aminoacyl-tRNA synthetases: characterization of AspRS and TyrRS (2005), Biochemistry, 44, 4805-4816.
[Brevet 2003] Brevet, A.; Chen, J.; Commans, S.; Lazennec, C.; Blanquet, S.; Plateau, P. Anticodon Recognition in Evolution: Switching tRNA specificity of an aminoacyl-tRNA synthetase by site-directed (2003), J. Biol. Chem., 278, 30927-30935.
[Ryckelynck 2005] Ryckelynck, M.; Masquida, B.; Giege, R.; Frugier, M. An intricate RNA structure with two tRNA-derived motifs directs complex formation between yeast aspartyl-tRNA synthetase and its mRNA (2005), J. Mol. Biol., 354, 614-629.
[Feng 2003] Feng, L.; Tumbula-Hansen, D.; Toogood, H.; Soll, D. Expanding tRNA recognition of a tRNA synthetase by a single amino acid change (2003), Proc. Natl. Acad. Sci. USA, 100, 5676-5681.
[Metlitskaya 2006] Metlitskaya, A.; Kazakov, T.; Kommer, A.; Pavlova, O.; Praetorius-Ibba, M.; Ibba, M.; Krasheninnikov, I.; Kolb, V.; Khmel, I.; Severinov, K. Aspartyl-tRNA synthetase is the target of peptide nucleotide antibiotic Microcin C (2006), J. Biol. Chem., 281, 18033-18042.
[Thompson 2006] Thompson, D.; Simonson, T. Molecular dynamics simulations show that bound Mg2+ contributes to amino acid and aminoacyl adenylate binding specificity in aspartyl-tRNA synthetase through long range electrostatic interactions (2006), J. Biol. Chem., 281, 23792-23803.
[Thompson 2007] Thompson, D.; Lazennec, C.; Plateau, P.; Simonson, T. Ammonium scanning in an enzyme active site. The chiral specificity of aspartyl-tRNA synthetase (2007), J. Biol. Chem., 282, 30856-30868.
[Guzzo 2007] Guzzo, C.M.; Yang, D.C. Systematic analysis of fusion and affinity tags using human aspartyl-tRNA synthetase expressed in E. coli (2007), Protein Expr. Purif., 54, 166-175.
[Guzzo 2008] Guzzo, C.M.; Yang, D.C. Lysyl-tRNA synthetase interacts with EF1alpha, aspartyl-tRNA synthetase and p38 in vitro (2008), Biochem. Biophys. Res. Commun., 365, 718-723.
[Petit 2008] Petit, V.W.; Zirah, S.; Rebuffat, S.; Tabet, J.C. Collision induced dissociation-based characterization of nucleotide peptides: fragmentation patterns of microcin C7-C51, an antimicrobial peptide produced by Escherichia coli (2008), J. Am. Soc. Mass Spectrom., 19, 1187-1198.
[Kazakov 2008] Kazakov, T.; Vondenhoff, G.H.; Datsenko, K.A.; Novikova, M.; Metlitskaya, A.; Wanner, B.L.; Severinov, K. Escherichia coli peptidase A, B, or N can process translation inhibitor microcin C (2008), J. Bacteriol., 190, 2607-2610.
[Uluc 2008] Uluc, K.; Baskan, O.; Yildirim, K.A.; Ozsahin, S.; Koseoglu, M.; Isak, B.; Scheper, G.C.; Gunal, D.I.; van der Knaap, M.S. Leukoencephalopathy with brain stem and spinal cord involvement and high lactate: a genetically proven case with distinct MRI findings (2008), J. Neurol. Sci., 273, 118-122.
[Bailly 2008] Bailly, M.; Blaise, M.; Roy, H.; Deniziak, M.; Lorber, B.; Birck, C.; Becker, H.D.; Kern, D. tRNA-dependent asparagine formation in prokaryotes: Characterization, isolation and structural and functional analysis of a ribonucleoprotein particle generating Asn-tRNAAsn (2008), Methods, 44, 146-163.
[Thompson 2008] Thompson, D.; Lazennec, C.; Plateau, P.; Simonson, T. Probing electrostatic interactions and ligand binding in aspartyl-tRNA synthetase through site-directed mutagenesis and computer simulations (2008), Proteins, 71, 1450-1460.
[Ryckelynck 2008] Ryckelynck, M.; A Paulus, C.; Frugier, M. Post-translational modifications guard yeast from misaspartylation (2008), Biochemistry, 47, 12476-12482.
[Messmer 2009] Messmer, M.; Blais, S.P.; Balg, C.; Chenevert, R.; Grenier, L.; Laguee, P.; Sauter, C.; Sissler, M.; Giege, R.; Lapointe, J.; Florentz, C. Peculiar inhibition of human mitochondrial aspartyl-tRNA synthetase by adenylate analogs (2009), Biochimie, 91, 596-603.
[Charriere 2009] Charriere, F.; ODonoghue, P.; Helgadottir, S.; Marechal-Drouard, L.; Cristodero, M.; Horn, E.K.; Soell, D.; Schneider, A. Dual targeting of a tRNAAsp requires two different aspartyl-tRNA synthetases in Trypanosoma brucei (2009), J. Biol. Chem., 284, 16210-16217.
[Bour 2009] Bour, T.; Akaddar, A.; Lorber, B.; Blais, S.; Balg, C.; Candolfi, E.; Frugier, M. Plasmodial aspartyl-tRNA synthetases and peculiarities in Plasmodium falciparum (2009), J. Biol. Chem., 284, 18893-18903.
[Ul-Haq 2010] Ul-Haq, Z.; Khan, W.; Zarina, S.; Sattar, R.; Moin, S.T. Template-based structure prediction and molecular dynamics simulation study of two mammalian aspartyl-tRNA synthetases (2010), J. Mol. Graph. Model., 28, 401-412.
[Merritt 2010] Merritt, E.A.; Arakaki, T.L.; Larson, E.T.; Kelley, A.; Mueller, N.; Napuli, A.J.; Zhang, L.; Deditta, G.; Luft, J.; Verlinde, C.L.; Fan, E.; Zucker, F.; Buckner, F.S.; Van Voorhis, W.C.; Hol, W.G. Crystal structure of the aspartyl-tRNA synthetase from Entamoeba histolytica (2010), Mol. Biochem. Parasitol., 169, 95-100.
[Messmer 2011] Messmer, M.; Florentz, C.; Schwenzer, H.; Scheper, G.C.; van der Knaap, M.S.; Marechal-Drouard, L.; Sissler, M. A human pathology-related mutation prevents import of an aminoacyl-tRNA synthetase into mitochondria (2011), Biochem. J., 433, 441-446.
[Imanaka 1995] Imanaka, T.; Lee, S.; Takagi, M.; Fujiwara, S. Aspartyl-tRNA synthetase of the hyperthermophilic archaeon Pyrococcus sp. KOD1 has a chimerical structure of eukaryotic and bacterial enzymes (1995), Gene, 164, 153-156.
[van Berge 2013] van Berge, L.; Kevenaar, J.; Polder, E.; Gaudry, A.; Florentz, C.; Sissler, M.; van der Knaap, M.S.; Scheper, G.C. Pathogenic mutations causing LBSL affect mitochondrial aspartyl-tRNA synthetase in diverse ways (2013), Biochem. J., 450, 345-350.
[Kron 2013] Kron, M.A.; Metwali, A.; Vodanovic-Jankovic, S.; Elliott, D. Nematode asparaginyl-tRNA synthetase resolves intestinal inflammation in mice with T-cell transfer colitis (2013), Clin. Vaccine Immunol., 20, 276-281.
[Neuenfeldt 2013] Neuenfeldt, A.; Lorber, B.; Ennifar, E.; Gaudry, A.; Sauter, C.; Sissler, M.; Florentz, C. Thermodynamic properties distinguish human mitochondrial aspartyl-tRNA synthetase from bacterial homolog with same 3D architecture (2013), Nucleic Acids Res., 41, 2698-2708.
[Fuengfuloy 2013] Fuengfuloy, P.; Chuawong, P.; Suebka, S.; Wattana-Amorn, P.; Williams, C.; Crump, M.P.; Songsiriritthigul, C. Overproduction of the N-terminal anticodon-binding domain of the non-discriminating aspartyl-tRNA synthetase from Helicobacter pylori for crystallization and NMR measurements (2013), Protein Expr. Purif., 89, 25-32.
[Kim 2013] Kim, K.R.; Park, S.H.; Kim, H.S.; Rhee, K.H.; Kim, B.G.; Kim, D.G.; Park, M.S.; Kim, H.J.; Kim, S.; Han, B.W. Crystal structure of human cytosolic aspartyl-tRNA synthetase, a component of multi-tRNA synthetase complex (2013), Proteins, 81, 1840-1846.
[Songsiriritthigul 2017] Songsiriritthigul, C.; Suebka, S.; Chen, C.J.; Fuengfuloy, P.; Chuawong, P. Crystal structure of the N-terminal anticodon-binding domain of the nondiscriminating aspartyl-tRNA synthetase from Helicobacter pylori (2017), Acta Crystallogr. Sect. F, 73, 62-69 .
[Schwenzer 2014] Schwenzer, H.; Scheper, G.; Zorn, N.; Moulinier, L.; Gaudry, A.; Leize, E.; Martin, F.; Florentz, C.; Poch, O.; Sissler, M. Released selective pressure on a structural domain gives new insights on the functional relaxation of mitochondrial aspartyl-tRNA synthetase (2014), Biochimie, 100, 18-26 .
[Nair 2016] Nair, N.; Raff, H.; Islam, M.T.; Feen, M.; Garofalo, D.M.; Sheppard, K. The Bacillus subtilis and Bacillus halodurans aspartyl-tRNA synthetases retain recognition of tRNAAsn (2016), J. Mol. Biol., 428, 618-630 .
[Luna 2014] Luna, E.; van Hulten, M.; Zhang, Y.; Berkowitz, O.; Lopez, A.; Petriacq, P.; Sellwood, M.A.; Chen, B.; Burrell, M.; van de Meene, A.; Pieterse, C.M.; Flors, V.; Ton, J. Plant perception of gamma-aminobutyric acid is mediated by an aspartyl-tRNA synthetase (2014), Nat. Chem. Biol., 10, 450-456 .
[Gurcha 2014] Gurcha, S.S.; Usha, V.; Cox, J.A.; Fuetterer, K.; Abrahams, K.A.; Bhatt, A.; Alderwick, L.J.; Reynolds, R.C.; Loman, N.J.; Nataraj, V.; Alemparte, C.; Barros, D.; Lloyd, A.J.; Ballell, L.; Hobrath, J.V.; Besra, G.S. Biochemical and structural characterization of mycobacterial aspartyl-tRNA synthetase AspS, a promising TB drug target (2014), PLoS ONE, 9, e113568 .
[Liu 2022] Liu, H.; Gong, X.; Deng, H.; Tan, J.; Sun, Y.; Wang, F.; Wu, W.; Zhou, Z.; Xu, R.; He, H.; Lo, C. The rice aspartyl-tRNA synthetase YLC3 regulates amino acid homeostasis and chloroplast development under low temperature (2022), Front. Plant Sci., 13, 847364.